Possible Homo sapiens genes, matched automatically to the figure's text: MGA, TWF2, ANLN, KIF23, NRAS, NPNT, PLK1, STX7, MIS12, TEX19, HRH1, BCL2, XIST, MSN, SMARCE1, RHOA, ETS1, DNMT3A, TDG, HLA-G, PTK2, EIF4E, MTOR, TSC1, RHEB, EIF4B, TSC2, RAF1, SYK, BCR, CD19, RBL2, PTEN, BAD, MEI1, SPN, PI3, RXRA, CUL2, RAVER2, TRIM7, H19, WDR4, GAPDH, MDM2

Caption: The sub-network of SNHG12. (A) Sub-network of the first two neighbors of SNHG12 in the ceRNA network; (B) PI3K-Akt signaling pathway. Red stars represent the enriched genes.
Paper: Identification of lung-adenocarcinoma-related long non-coding RNAs by random walking on a competing endogenous RNA network. Hongyan Zhang, et al. Ann Transl Med. 2019 Jul;7(14):339. PMC6694253, F3
Pathway figure: Sub-network of SNHG12
